TWEAK signaling pathway
Organism: Bos taurus. WikiPathways WP3236.
This pathway was inferred from Homo sapiens pathway WP2036 with a 100.0% conversion rate.
Classified as: tumor necrosis factor superfamily mediated signaling pathway

TNF related weak inducer of apoptosis (TWEAK) is a small pleiotropic cytokine of the TNF super family and its gene is located at chromosome 17p13.1. TWEAK has been reported to be expressed in tissues that include heart, brain, kidney and also in mononuclear blood cells. The multiple biological activities of TWEAK include stimulation of cell growth and angiogenesis, induction of inflammatory cytokines, and stimulation of apoptosis. It has been shown to be involved in the induction of cellular proliferation in liver cells, osteoblasts, astrocytes, synoviocytes, kidney cells and skeletal muscles. Furthermore, TWEAK plays a substantial role in cellular differentiation in osteoclasts. TWEAK induces glioma cell survival via imparting resistance to cytotoxic agents. It imparts its downstream signaling events by binding to its receptor, FGF inducible 14 protein (Fn14). Two modes of TWEAK-Fn14 (ligand-receptor) interactions have been proposed (i) the ligand dependent interaction which involves the higher concentration of homotrimeric TWEAK, that binds to low concentration of Fn14 in a heterohexameric complex (ii) ligand-independent interaction when the ligand concentration is lower than the receptor concentration which induces the ligand independent interaction. The receptors homotrimerize to activate the downstream events. The signaling cascades reported under TWEAK-Fn14 interactions are the canonical and noncanonical NF-κB pathways and the MAPK pathway. There has been a report on crosstalk between Wnt and TWEAK pathways. In myoblasts the PI3K-AKT module has been reported to be inhibited under TWEAK stimulus. AKT phosprorylation leads to the activation of GSK3β resulting in increase of phospho-GSk3β and active β-catenin1 (CTNNB1) (dephosphorylated) levels. GSK3β and β-catenin1 remain associated in the cytoplasm, phosphorylation of GSK3β leads to the dissociation of β-catenin1 (dephosphorylated) resulting in the nuclear translocation of the protein. Despite of reports on TWEAK binding to other receptors including CD163 and DR3 the downstream events following the binding is yet to be established. The data provided by us would foster enormous avenues for further studies on TWEAK associated proteins and the related disorders such as cancer and autoimmune diseases. The data would enable therapeutic studies by selecting the pathological events and the simultaneous production of blocking agents. Despite the minimal amount of data, ours can also be used in the overlay of various high throughput data enabling pathway analysis and can be accessed by any pathway resource to generate a customized pathway.

Please access this pathway at NetSlim database.

If you use this pathway, please cite the following paper:
Bhattacharjee, M., Raju, R., Radhakrishnan, A., Nanjappa, V., Muthusamy, B., Singh, K., Kuppusaami, D., Lingala, B. T., Pan, A., Mathur, P. P., Harsha, H. C., Prasad, T. S. K., Atkins, G. J., Pandey, A. and Chatterjee, A. (2012). A Bioinformatics Resource for TWEAK-Fn14 Signaling Pathway. Journal of Signal Transduction. doi:10.1155/2012/376470.

How the pathway is wired:
- TNFRSF12A -> RIPK1 (dashed line)
- TRAF2 -| FADD
- FADD -> CASP8
- CASP8 -> CASP8 (dashed line)
- CASP8 -> CASP3 (dashed line)
- CASP8 -> CASP7 (dashed line)
- BIRC2 -> Lysosomal degradation (dashed line)
- Lysosomal degradation -> EC
- Lysosomal degradation -> CY
- Lysosomal degradation -> MAP3K14 (dashed line)
- MAP3K14 -> CHUK {P} (dashed line)
- CHUK {P} -> RELB (dashed line)
- RELB -> RELB (dashed line)
- RELB drives transcription or translation of TNF RNA
- TNF RNA -> TNF (dashed line)
- TNF -> TNF (dashed line)
- BIRC3 -> MMP9 RNA (dashed line)
- AKT1 {P} -> GSK3B {P} (dashed line)
- GSK3B {P} -> CTNNB1 {DeP}
- CTNNB1 {DeP} -> CTNNB1 (dashed line)
- CTNNB1 -> Proliferation (dashed line)
- RAC1 -> CHUK {P} (dashed line)
- MAP3K7 {P} -> CHUK {P} (dashed line)
- IKBKB {P} -> BIKBA (NFKBIA) {P} (dashed line)
- (NFKBIB, BIKBA (NFKBIA) {P}) -> Degradation (dashed line)
- NFKBIB -> NFKB1
- NFKB1 -> NFKB1 (dashed line)
- MAPK9 {P} -> JUN (dashed line)
- JUN -> Proliferation + Stabilization of MAP3K14 + MAP3K14 + NU + CY (dashed line)
- NFKB2 -> (RELB, NFKB2) (dashed line)
- RELA {P} -> RELA {P} (dashed line)
- RELA {P} -> HDAC1
- RELA {P} drives transcription or translation of (IL6 RNA, MMP9 RNA, CCL2 RNA, CCL5 RNA)
- IL6 RNA -> Proliferation (dashed line)
- CCL5 RNA -> (Myotubes); Proliferation; (Renal tubular cells) (dashed line)

Also drawn, without a connecting line: TRIM63; RAF1

Members (42): RAF1, RELB, NFKB1, TRAF1, NFKB2, IKBKB, IL6, MAP3K14, TRAF3, MAPK3, HDAC1, TNFRSF12A, RAC1, TNFSF12, TRAF2, BIRC2, CASP8, FADD, MAPK1, NFKBIB, RIPK1, AKT2, TRAF5, AKT1, CHUK, NFKBIA, CTNNB1, CCL5, MMP9, MAP3K7, MAPK8, MAPK9, RELA, GSK3B, MAPK14, CASP3, CCL2, CASP7, JUN, TRIM63, TNF, BIRC3

Linked pathways: Apoptosis; Proteosome degradation
Diagram labels: TWEAK Signaling Pathway; LEGEND; mRNA; Protein; Enzyme complex; Protein-protein interaction; Label; Protein-protein dissociation; Leads to through unknown mechanism; in skeletal myotubes; Positive regulation of gene expression; Negative regulation of gene expression; Auto catalysis; Acetylation; Deacetylation; Phosphorylation; Dephosphorylation; Sumoylation; Desumoylation; Ubiquitination; Deubiquitination; Methylation; Demethylation; Palmitoylation; Proteolytic cleavage; Inhibition; Transport; Induced activation; Induced catalysis; Translocation; Plasma membrane; Cytoplasm; Extracellular; Endosome; Endoplasmic reticulum; Golgi apparatus; Mitochondrion; Nucleus
References:
- Kandasamy K et al. (2010) NetPath: a public resource of curated signal transduction pathways. Genome Biol. PMID 20067622